Caption: Simplified scheme of the PGN de novo biosynthesis, turnover, and recycling metabolic pathways of P. putida. The main PGN turnover products GlcNAc-anhMurNAc-peptides (also called anhydro-muropeptides) are formed by periplasmic autolytic enzymes and are reutilized in the process of PGN recycling, which is in red. The transport of anhydro-muropeptides by the permease AmpG and their processing within the cytoplasm, yielding anhMurNAc, GlcNAc, and peptides by the N-acetylglucosaminidase NagZ, the anhMurNAc-peptide amidase (AmpD), and the l,d-carboxypeptidase LdcA, are conserved within Gram-negative bacteria. Also, the anhMurNAc kinase (AnmK) that phosphorylates anhMurNAc, yielding MurNAc 6P, is conserved. However, in P. putida, MurNAc 6P is then recycled, specifically involving an alternative, anabolic recycling route (), converting MurNAc 6P to UDP-MurNAc. One step of this pathway, the dephosphorylation of MurNAc 6P by a still unknown MurNAc 6P phosphatase that we named MupP, has remained unknown so far. Its product, however, MurNAc, is known to be phosphorylated by the anomeric MurNAc and GlcNAc kinase AmgK, yielding MurNAc α-1P and finally the MurU enzyme that catalyzes the uridylation of MurNAc α-1P to UDP-MurNAc. Thus, the anabolic recycling route provides a shortcut that bypasses the de novo PGN biosynthesis pathway, which is in blue. This recycling pathway, including the enzymes MupP, AmgK, and MurU, leads to increased intrinsic resistance to the antibiotic fosfomycin.
Paper: The N-Acetylmuramic Acid 6-Phosphate Phosphatase MupP Completes the Pseudomonas Peptidoglycan Recycling Pathway Leading to Intrinsic Fosfomycin Resistance. Marina Borisova, et al. mBio. 2017 Mar-Apr;8(2):e00092-17. PMC5371407, F1
Pathway figure: Simplified scheme of the PGN de novo biosynthesis, turnover, and recycling metabolic pathways of P. putida
